Source: MiMeDB, the Microbial Metabolites Database

Reactions (main precursor => main product)
S-Adenosylmethionine => S-Adenosylhomocysteine; enzyme: Phosphatidylethanolamine N-methyltransferase; found in 1 microbe; source PathBank
S-Adenosylmethionine => S-Adenosylhomocysteine; enzyme: Phosphatidyl-N-methylethanolamine N-methyltransferase; found in 1 microbe; source PathBank
S-Adenosylmethionine => S-Adenosylhomocysteine; enzyme: Phosphatidylethanolamine N-methyltransferase; found in 1 microbe, among them Saccharomyces cerevisiae; source PathBank

Reaction type: Methylation